MARCHF6 (Homo sapiens): relations recorded in Comparative Toxicogenomics Database
Gene-to-gene relations here were derived automatically, often by joining two papers through a shared chemical. They need not mean that one gene acts on the other.

MARCHF6 changes the state of SQLE [PMID 30545937].
MARCHF6 has its expression controlled by INS [PMID 28628672].
MARCHF6 is affected by 2,2',4,4'-Tetrabromodiphenyl ether [PMID 31675489]; 2,4,6-tribromophenol [PMID 31675489]; 2,4-dibromophenyl 2,4,6-tribromophenyl ether [PMID 31675489]; 25-hydroxycholesterol [PMID 30545937]; 3,3',5,5'-tetrabromobisphenol A [PMID 31675489]; 3-isobutyl-1-methyl-7H-xanthine [PMID 28628672]; Arsenic [PMID 25304211]; CGP 52608 [PMID 28238834]; EC 1.1.1.34/EC 1.1.1.88 (hydroxymethylglutaryl-CoA reductase) inhibitor [PMID 30545937]; N-benzyloxycarbonyl-L-leucyl-L-leucyl-L-leucinal [PMID 30545937]; Resveratrol [PMID 23557933]; Selenium [PMID 19244175]; Vitamin E [PMID 19244175]; Zinc deficiency [PMID 18593933]; aflatoxin B1 [PMID 27153756]; aristolochic acid A [PMID 33212167]; benzo[a]pyrene diol epoxide I [PMID 19150397]; bisphenol A [PMID 31675489]; bisphenol F [PMID 28628672]; butanal [PMID 26079696]; cholesterol [PMID 30545937]; decabromodiphenyl ether [PMID 31675489]; desmosterol [PMID 30545937]; dexamethasone [PMID 28628672]; diethylstilbestrol [PMID 36621641].
MARCHF6 is affected by glycerol [PMID 30545937]; glycine betaine [PMID 30545937]; indometacin [PMID 28628672]; irinotecan [PMID 18927307]; lanosterol [PMID 30545937]; valproic acid [PMID 23179753, 25192806, 27188386]; vorinostat [PMID 27188386].
MARCHF6 is in a complex with RORA.